MATE family, multidrug efflux pump
KEGG ortholog K18908
Symbol: mepA

Modules
* Multidrug resistance, efflux pump MepA (M00705)

Functional classification
* KEGG Orthology (KO) > Brite Hierarchies > Protein families: signaling and cellular processes > Transporters
* KEGG Orthology (KO) > Brite Hierarchies > Protein families: signaling and cellular processes > Antimicrobial resistance genes
* Transporters > Solute carrier family (SLC) > SLC47: Multidrug and toxin extrusion (MATE) family
* Antimicrobial resistance genes > Gene sets > Multipdrug resistance modules > Multidrug resistance, efflux pump MepA

Cross-references
* COG: COG0534
* GO: 0042910
* TC: 2.A.66.1.13

References
* Kaatz GW et al. MepR, a repressor of the Staphylococcus aureus MATE family multidrug efflux pump MepA, is a substrate-responsive regulatory protein. Antimicrob Agents Chemother 50:1276-81 (2006) doi:10.1128/AAC.50.4.1276-1281.2006
* Schindler BD et al. Mutagenesis and modeling to predict structural and functional characteristics of the Staphylococcus aureus MepA multidrug efflux pump. J Bacteriol 195:523-33 (2013) doi:10.1128/JB.01679-12
